Kinetic measurements of one enzymatic reaction
Homo sapiens: glutathione transferase (EC 2.5.1.18), GSTM1 (P09488). Source: The Enhanced Affinity for Thiolate Anion and Activation of Enzyme-bound Glutathione Is Governed by an Arginine Residue of Human Mu Class Glutathione S-Transferases (PMID 10652317).
  forward direction; rate law Random sequential; recombinant; pH 4; Km(Reduced glutathione) 0.00017 ± 3e-05 M, kcat/Km(Reduced glutathione) 590 M^-1 s^-1, kcat 0.1 ± 0.02 s^-1, concentration(Reduced glutathione) 2e-06 to 0.005 M, concentration(4-Chloro-3,5-dinitrobenzoic acid) 5e-06 to 0.0025 M, kcat/Km(4-Chloro-3,5-dinitrobenzoic acid) 1e+04 M^-1 s^-1, Km(4-Chloro-3,5-dinitrobenzoic acid) 1e-05 ± 3e-06 M
  forward direction
Homo sapiens: glutathione transferase (EC 2.5.1.18), GSTM2 (P28161). Source: The Enhanced Affinity for Thiolate Anion and Activation of Enzyme-bound Glutathione Is Governed by an Arginine Residue of Human Mu Class Glutathione S-Transferases (PMID 10652317).
  forward direction; rate law Random sequential; recombinant; pH 4; concentration(4-Chloro-3,5-dinitrobenzoic acid) 5e-06 to 0.0025 M, concentration(Reduced glutathione) 2e-06 to 0.005 M, Km(4-Chloro-3,5-dinitrobenzoic acid) 0.00022 ± 5.5e-05 M, Km(Reduced glutathione) 2.5e-05 ± 6e-06 M, kcat/Km(4-Chloro-3,5-dinitrobenzoic acid) 1100 M^-1 s^-1, kcat/Km(Reduced glutathione) 1e+04 M^-1 s^-1, kcat 0.25 ± 0.06 s^-1
  forward direction
Homo sapiens: glutathione transferase (EC 2.5.1.18), GSTM4 (Q03013). Source: The Enhanced Affinity for Thiolate Anion and Activation of Enzyme-bound Glutathione Is Governed by an Arginine Residue of Human Mu Class Glutathione S-Transferases (PMID 10652317).
  forward direction; rate law Random sequential; recombinant; pH 4; concentration(Reduced glutathione) 2e-06 to 0.005 M, concentration(4-Chloro-3,5-dinitrobenzoic acid) 5e-06 to 0.0025 M, kcat/Km(Reduced glutathione) 5 M^-1 s^-1, Km(4-Chloro-3,5-dinitrobenzoic acid) 4e-05 ± 5e-06 M, kcat/Km(4-Chloro-3,5-dinitrobenzoic acid) 50 M^-1 s^-1, Km(Reduced glutathione) 0.0004 ± 4e-05 M, kcat 0.002 s^-1
  forward direction

Reaction: Reduced glutathione + 4-Chloro-3,5-dinitrobenzoic acid <-> HCl + S-(3,5-Dinitrobenzoyl)glutathione (SABIO-RK)
MetaNetX Reaction: MNXR129697